Complex: STAT1/STAT4 complex
Organism: Homo sapiens
Complex Portal accession: CPX-6042
Assembly: Heterodimer

Signal transducer and transcription activator that mediates cellular responses to interleukins and other growth factors. It mediates the response to IL35.

Properties: Tyrosine phosphorylation enhances phosphor-Tyr:SH2 domain interactions and DNA-binding affinity.

Gene Ontology: RNA polymerase II transcription regulatory region sequence-specific DNA binding (GO:0000977); positive regulation of transcription by RNA polymerase II (GO:0045944); DNA-binding transcription factor activity (GO:0003700); RNA polymerase II transcription regulator complex (GO:0090575); receptor signaling pathway via JAK-STAT (GO:0007259)

Components:
1. STAT1 (Signal transducer and activator of transcription 1-alpha/beta, UniProt P42224), 1 copy
2. STAT4 (Signal transducer and activator of transcription 4, UniProt Q14765), 1 copy

Reactome: R-HSA-8950747, R-HSA-8950182
Evidence: biological system reconstruction evidence based on inference from background scientific knowledge used in manual assertion (ECO:0005547)
References: PMID 24058793